Mir153 (MGI:MGI:2676838)
Organism: Mus musculus
Type: Gene Ontology causal activity model

Annotated activities:
- Mir153 acts causally upstream of or within long-term synaptic potentiation [expression pattern: PMID 25858512]
- Mir153 acts causally upstream of or within post-transcriptional regulation of gene expression [direct assay: PMID 20106983]
Other statements:
- Mir153 (located in synapse) [direct assay: PMID 22897173]